MNXR197928: CMP-N-acetylneuraminate:alpha-N-acetylneuraminyl-2,3-beta-D-galactoside alpha-2,8-N-acetylneuraminyltransferase

Reaction: CMP (MNXM1103302) + a ganglioside GD3 (d18:1(4E)) (MNXM730360) = CMP-N-acetyl-beta-neuraminate (MNXM1103953) + GM3 (MNXM1371881)
Not balanced or not checked.
Compounds:
- CMP (MNXM1103302; chebi:60377), C9H12N3O8P, charge -2, SMILES NC1=NC(=O)N([C@@H]2O[C@H](COP(=O)([O-])[O-])[C@@H](O)[C@H]2O)C=C1
- a ganglioside GD3 (d18:1(4E)) (MNXM730360; chebi:78436), C53H88N3O29*, charge -2, SMILES [*]C(=O)N[C@@H](CO[C@@H]1O[C@H](CO)[C@@H](O[C@@H]2O[C@H](CO)[C@H](O)[C@H](O[C@]3(C(=O)[O-])C[C@H](O)[C@@H](NC(C)=O)[C@H]([C@H](O)[C@@H](CO)O[C@]4(C(=O)[O-])C[C@H](O)[C@@H](NC(C)=O)[C@H]([C@H](O)[C@H](O)CO)O4)O3)[C@H]2O)[C@H](O)[C@H]1O)[C@H](O)/C=C/CCCCCCCCCCCCC
- CMP-N-acetyl-beta-neuraminate (MNXM1103953; chebi:57812), C20H29N4O16P, charge -2, SMILES CC(=O)N[C@H]1[C@H]([C@H](O)[C@H](O)CO)O[C@](OP(=O)([O-])OC[C@H]2O[C@@H](N3C=CC(N)=NC3=O)[C@H](O)[C@@H]2O)(C(=O)[O-])C[C@@H]1O
- GM3 (MNXM1371881; seedM:cpd12599), C42H72N2O21*, charge -1, SMILES [*]C(=O)N[C@@H](CO[C@@H]1O[C@H](CO)[C@@H](O[C@@H]2O[C@H](CO)[C@H](O)[C@H](O[C@]3(C(=O)[O-])C[C@H](O)[C@@H](NC(C)=O)[C@H]([C@H](O)[C@H](O)CO)O3)[C@H]2O)[C@H](O)[C@H]1O)[C@H](O)/C=C/CCCCCCCCCCCCC
EC numbers: 2.4.99.8 (Transferred entry: 2.4.3.8)

The same reaction in each source database:
- ModelSEED rxn06735 (CMP-N-acetylneuraminate:alpha-N-acetylneuraminyl-2,3-beta-D-galactoside alpha-2,8-N-acetylneuraminyltransferase; CMP-N-acetylneuraminate:alpha-N-acetylneuraminyl-2,3-beta-D-; R04583; galactoside alpha-2,8-N-acetylneuraminyltransferase): CMP-N-acetylneuraminate + GM3 = CMP + H+ + GD3
